Caption: Schema illustrating the pathways of de novo and salvage purine nucleotide biosynthesis. Solid lines represent the de novo purine biosynthetic pathway, and dashed lines indicate salvage pathways. APRT, adenine phosphoribosyltransferase; AMP-DA, AMP-deaminase.
Paper: Inhibition of T lymphocyte activation in mice heterozygous for loss of the IMPDH II gene. Jing Jin Gu, et al. J Clin Invest. 2000 Aug 15;106(4):599-606. PMC380246, F1
Pathway figure: Schema illustrating the pathways of de novo and salvage purine nucleotide biosynthesis
